Organism: Homo sapiens

Regulation collected from pathway and interaction resources:
- TCTN1 (Tectonic-1) acts on [this gene product] [Cellinker; PMID 21725307]

Intercellular roles and location: adhesion, cell adhesion, intracellular, plasma membrane, transmembrane

Target: TMEM216
Identifier: Q9P0N5
Protein name: Transmembrane protein 216